EC 2.7.11.24: mitogen-activated protein kinase (BRENDA) (part 6 of 24)

Cofactors:
- involvement of the MAP kinase signaling pathway in ADAMTS4-stimulated neurite outgrowth; Rattus norvegicus [Hamel 2008]
- nonactive ATP homologue AMP-PNP induces long-range effects in both active and inactive ERK2, and AMP-PNP shows slow kinetics for binding to ERK2 on the NMR chemical shift time scale. Wild-type and mutant binding analysis with nonphosphorylated and phosphorylated cofactor and derivative, i.e. ATP and AMP-PNP, overview; Rattus norvegicus [Xiao 2015]
- ATP; eukaryota, Mammalia, Mus musculus, Homo sapiens, Saccharomyces cerevisiae, Rattus norvegicus, Xenopus laevis, Arabidopsis thaliana, Mesocricetus auratus, Sus scrofa, Oryctolagus cuniculus, Canis lupus familiaris, Echinococcus multilocularis, Solanum peruvianum, Bos taurus, Zea mays, Caenorhabditis elegans [Hunter 1995, Kemp 1994, Johnson 1996, Kemp 1991, Bain 2003, Biondi 2003, Ratner 2001, Werry 2005, Zhu 2000, Schwartz 2004, Royo 2004, Matsuura 2005, Tudan 2004, Sater 2003, Andreasson 2005, Szafranska 2005b, Buckley 2004, Sigoillot 2005, Edmunds 2004, Ravingerova 2003, Miller 2005, Fitzgerald 2003, Uddin 2004, Bukhtiyarova 2004, Gelmedin 2008]
- ATP; further papers [Cogan 2008, Lee 2008b, Zhang 2008, Hao 2008, Chen 2010, Kawai 2009, Pocivavsek 2009, Beck 2009, Yanti 2009, Humphries 2009, Shin 2009, Wurz 2010, De 2009a, De 2010, Hyun 2010, Soegaard-Madsen 2010, Daouti 2009, Lin 2009, Chung 2009, Beretta 2009, Zhou 2009, Fahrenholz 2009, Montalban 2010, Chang 2010, Yao 2009]
- ATP; further papers [Kamenecka 2009, Hanajiri 2009, Karcher 2009, De 2009b, Lumeras 2009, Peifer 2009, Koch 2010, Ohba 2009, Stamboulian 2010, Hope 2009, da Costa 2010, Chai 2009, Ding 2009, Quetglas 2010, Blaha 2010, Faugaret 2009, Xiao 2015, Leissing 2016, Beenstock 2014, Bardwell 2015, Andrusiak 2016, Choi 2015, Kohoutova 2015, Kang 2015]
- ATP (as MgATP2-); Homo sapiens [Szafranska 2005a]
- ATP (binding mode and ATP-binding site structure of p38 MAPK, overview); Homo sapiens [Laufer 2008]
- ATP (dependent on); eukaryota [Adams 2001]
- ATP (the binding site is a deep pocket lined by hydrophobic residues, enzyme affinity for ATP is slightly increased by phosphorylation of the activation loop); eukaryota [Adams Joseph 2003]
- ATPgammaS (MPK3 accepts ATPgammaS as a phosphoryldonor to thiophosphorylate myelin basic protein and supposedly also other substrate proteins); Arabidopsis thaliana [Leissing 2016]
- ATPgammaS (MPK4 accepts ATPgammaS as a phosphoryldonor to thiophosphorylate myelin basic protein and supposedly also other substrate proteins); Arabidopsis thaliana [Leissing 2016]
- ATPgammaS (MPK6 accepts ATPgammaS as a phosphoryldonor to thiophosphorylate myelin basic protein and supposedly also other substrate proteins); Arabidopsis thaliana [Leissing 2016]

Metals and ions:
- SIMK activity is not or poorly influenced by Al3+, Zn2+, or Co2+; Medicago sativa [Jonak 2004]
- Ca2+; Rattus norvegicus [Chang 2010]
- Ca2+ (Ca2+ dependent activation of JNK in vascular smooth muscle cells); Bos taurus [Zhou 2009]
- Ca2+ (partially restores the ability of the protein to dimerize); Homo sapiens [Wilsbacher 2006]
- Cd2+ (can partially substitue Mg2+); eukaryota [Adams 2001]
- Cd2+ (causes delayed but strong activation of SIMK, MMK2, MMK3, and SAMK, activation profiles, overview); Medicago sativa [Jonak 2004]
- Co2+ (can partially substitue Mg2+); eukaryota [Adams 2001]
- Cu2+ (strongly activates the MAPK signaling pathways of SIMK, MMK2, MMK3, and SAMK, mediated by the MAPKK SIMKK, activation profiles, overview); Medicago sativa [Jonak 2004]
- Fe2+ (activates MMK2, slight induction of SIMK); Medicago sativa [Jonak 2004]
- Mg2+; eukaryota, Mammalia, Homo sapiens, Saccharomyces cerevisiae, Rattus norvegicus, Mus musculus, Arabidopsis thaliana, Mesocricetus auratus, synthetic construct, Echinococcus multilocularis [Hunter 1995, Kemp 1994, Johnson 1996, Kemp 1991, Adams Joseph 2003, Ratner 2001, Zhu 2000, Royo 2004, Matsuura 2005, Tudan 2004, Andreasson 2005, Buckley 2004, Sigoillot 2005, Miller 2005, Fitzgerald 2003, Uddin 2004, Bukhtiyarova 2004, Fernandes 2007, Spiliotis 2006, ter Haar 2007, Patel 2008, Gelmedin 2008, Lee 2008b, Zhang 2008, Hao 2008]
- Mg2+ (10 mM MgCl2); Zea mays [Ding 2009]
- Mg2+ (as MgATP2-); Homo sapiens [Szafranska 2005a]
- Mg2+ (dependent on, Mg2+ is the physiologic metal ion, other divalent cations are able to support nucleotide binding, but only Mn2+, Co2+, and Cd2+ can substitute Mg2+ in supporting the catalytic activity); eukaryota [Adams 2001]
- Mg2+ (optimal at 10 mM); Mus musculus [Szafranska 2005b]
- Mg2+ (partially restores the ability of the protein to dimerize); Homo sapiens [Wilsbacher 2006]
- Mg2+ (required); Arabidopsis thaliana, Mus musculus, Homo sapiens, Caenorhabditis elegans [Leissing 2016, Bardwell 2015, Andrusiak 2016, Choi 2015, Kohoutova 2015, Kang 2015]
- Mg2+ (supports reaction with myelin basic protein); Nicotiana tabacum [Wilson 1995]
- Mn2+ (can partially substitue Mg2+); eukaryota [Adams 2001]
- Mn2+ (supports phosphorylation of myelin basic protein more strongly than Mg2+); Nicotiana tabacum [Wilson 1995]
- Pb2+ (slight induction of SIMK); Medicago sativa [Jonak 2004]

Activators (+):
- AP1 and NF-kappaB recruit p38 MAPK to activate TBP; Mammalia [Edmunds 2004]
- C493C.10 is phosphorylated and activated by mitogen-activated protein kinase kinase sek-5; Caenorhabditis elegans [Andrusiak 2016]
- ERK activation in oocytes can be bistable or irreversible owing to a strong positive feedback loop regulated by the Mos kinase; Xenopus sp. [Murphy 2006]
- ERK phosphorylation activates the enzyme activity, stimulation by 7TMD receptors, e.g. the serotonin 5-HT2c receptor; Homo sapiens [Werry 2005]
- ERK1/2 are phosphorylated and activated by MAPK kinases MEK1/MEK2; Homo sapiens [Ma 2014]
- ERK2 is activated by phosphorylation; Mus musculus [Matsuura 2005]
- Fus3 is phosphorylated and activated by Ste7. Building synthetic feedback loops by dynamically regulating recruitment of modulators to the Ste5 scaffold, negative- and positive-feedback loop design, leads to activation of inhibition of the Fus3, overview; Saccharomyces cerevisiae [Bashor 2008]
- H2O2 and 4-hydroxy-2-nonenal increase phosphorylation and activation of p38 MAPK, but not of ERK1/2; Mus musculus [Abidi 2008]
- JNK can be activated in response to various stimuli such as environmental stress, cytokines and fatty acids; Homo sapiens [Shin 2009]
- JNK is activated by cellular stress, cytokines, and growth factors; Rattus norvegicus [Hanajiri 2009]
- JNK-1 is activated by phosphorylation, ambient temperature of 1-37°C specifically influences the activation/phosphorylation of the MAPkinase JNK-1; Caenorhabditis elegans [Wolf 2007]
- MAPKs are activated by phosphorxylation through MEK/MAPK kinases; Mus musculus, Homo sapiens, Rattus norvegicus, Sus scrofa, Oryctolagus cuniculus, Canis lupus familiaris [Ravingerova 2003]
- MAPKs are activated by phosphorylation through MAPK kinases; Mus musculus [Kawasaki 2008]
- MAPKs are activated by phosphorylation through MAPK kinases, overview. TNF induces p38 MAP kinase, JNK is induced by TNF and lipopolysaccharide; Mus musculus [Heinrichsdorff 2008]
- MAPKs are up-regulated by upstream kinases such as BRAF and KRAS; Homo sapiens [Hsu 2004]
- MKK6-DD phosphorylates the p38a-MK2 heterodimer; Homo sapiens [ter Haar 2007]
- MKP5 regulates the signaling activity of the MAP kinase; Homo sapiens [Tao 2007]
- MPK6 is activated by MKK4 MAPK kinase; Arabidopsis thaliana [Kohoutova 2015]
- Trichoderma inoculation increases MAPK mRNA levels, hormones JA or SA do not affect the TIPK expression in roots, expression of TIPK in roots of Trichoderma inoculated and Psl-challenged plants is higher than in plants subjected to only one of those treatments, leaves of Trichoderma inoculated plants do not differ in TIPK expression level from the controls, leaves of plants inoculated with Trichoderma and challenged with Psl express 3- to 4fold higher TIPK mRNA levels than plants challenged only with Psl; Cucumis sativus [Shoresh 2006]
- activated by a group of extracellular stimuli including cytokines and environmental stresses; Homo sapiens [Jiang 1997]
- activated by a range of stress stimuli; Homo sapiens [De 2010]
- activated by a range of stress stimuli, such as heat shock, irradiation, hypoxia, chemotoxins, and peroxides, also activated in response to various cytokines; Homo sapiens [De 2009a]
- activated by cellular stress and proinflammatory cytokines; Homo sapiens [Wang 1997a]
- activated by dual phosphorylation at Thr and Tyr during the UV response. Ha-Ras partially activates JNK1 and potentiates the activation caused by UV; Homo sapiens [Derijard 1994]
- activated by growth factors, cellular stresses, and cytokines; Homo sapiens [Montalban 2010]
- activated by infection or cellular stressors such as mechanical wear, heat, or osmotic shock; Mus musculus [Koch 2010]
- activated by phosphorylation; Rattus norvegicus, Homo sapiens [Chen 2010, Soegaard-Madsen 2010, Daouti 2009]
- activation mechanism, phosphorylation/activation of ERK1 and ERK2 by the MAPK kinase-1; eukaryota [Adams 2001]
- activation of ERK by FAK in turn phosphorylates FAK at S910, which promotes the disassembly of focal adhesion (hemidesmosome disruption) during cell migration; Homo sapiens [Choi 2015]
- activation of MAPKs from photoautotrophic cultures of tomato by treatment with E-Fol, the elicitor preparation of the wilt-inducing fungus Fusarium oxysporum lycopersici; Solanum peruvianum [Hyun 2010]
- activation of the Ca2+-dependent signaling and expression of interleukin-8 in 1HAEo cells by EGTA at 1 mM and NiCl2 at 5-500 nM; Homo sapiens [Ratner 2001]
- addition of lipopolysaccharide does not significantly affect the phosphorylation of Dp38 in the LPS-responsive l(2)mbn cell line; Drosophila melanogaster [Han 1998b]
- arsenic trioxide induces apoptosis and mitogen-activated protein kinases in promyelocytes and cancer cells. It enhances adhesion, migration, phagocytosis, release, and activity of gelatinase and degranulation of secretory, specific, and gelatinase, but not azurophilic granules, and is dependent upon activation of p38 and/or JNK. Activation of p38 and JNK is not associated with the ability of arsenic trioxide to induce human neutrophil apoptosis; Homo sapiens [Binet 2008]
- arterial injury activates the mitogen-activated ERK kinase/extracellular signal-regulated kinase signaling pathway; Rattus norvegicus [Fahrenholz 2009]
- autoregulation by a pseudosubstrate mechanism, overview; Mammalia [Kemp 1994]
- cell-surface receptor density, expression of scaffolding proteins, the surrounding extracellular matrix, and the interplay between kinases and phosphatases modulate the strength and duration of ERK signaling, c-Fos transcription factor can function as a sensor for ERK activation dynamics; Rattus norvegicus [Murphy 2006]
- enzyme is activated in vitro by the p42 and p44 isoforms of MAPK, p42/p44MAPK; Xenopus laevis [Rouse 1994]
- extracts of cyanobacteria Microcystis aeruginosa and Aphanizomenon flos-aquae; Rattus norvegicus [Blaha 2010]

References:
[Hunter 1995] Hunter, T. Protein kinases and phosphatases: the yin and yang of protein phosphorylation and signaling (1995), Cell, 80, 225-236.
[Kemp 1994] Kemp, B.E.; Parker, M.W.; Hu, S.; Tiganis, T.; House, C. Substrate and pseudosubstrate interactions with protein kinases: determinants of specificity (1994), Trends Biochem. Sci., 19, 440-444.
[Johnson 1996] Johnson, L.N.; Noble, M.E.M.; Owen, D.J. Active and inactive protein kinases: structural basis for regulation (1996), Cell, 85, 149-158.
[Kemp 1991] Kemp, B.E.; Pearson, R.B.; House, M. Pseudosubstrate-based peptide inhibitors (1991), Methods Enzymol., 201, 287-304.
[Adams Joseph 2003] Adams Joseph, A. Activation loop phosphorylation and catalysis in protein kinases: is there functional evidence for the autoinhibitor model? (2003), Biochemistry, 42, 601-607.
[Adams 2001] Adams, J.A. Kinetic and catalytic mechanisms of protein kinases (2001), Chem. Rev., 101, 2271-2290.
[Wang 1997a] Wang, X.S.; Diener, K.; Manthey, C.L.; Wang, S.; Rosenzweig, B.; Bray, J.; Delaney, J.; Cole, C.N.; Chan-Hui, P.Y.; Mantlo, N.; Lichenstein, H.S.; Zukowski, M.; Yao, Z. Molecular cloning and characterization of a novel p38 mitogen-activated protein kinase (1997), J. Biol. Chem., 272, 23668-23674.
[Jiang 1997] Jiang, Y.; Gram, H.; Zhao, M.; New, L.; Gu, J.; Feng, L.; Di Padova, F.; Ulevitch, R.J.; Han, J. Characterization of the structure and function of the fourth member of p38 group mitogen-activated protein kinases, p38delta (1997), J. Biol. Chem., 272, 30122-30128.
[Han 1998b] Han, S.J.; Choi, K.Y.; Brey, P.T.; Lee, W.J. Molecular cloning and characterization of a Drosophila p38 mitogen-activated protein kinase (1998), J. Biol. Chem., 273, 369-374.
[Derijard 1994] Derijard, B.; Hibi, M.; Wu, I.H.; Barrett, T.; Su, B.; Deng, T.; Karin, M.; Davis, R.J. JNK1: a protein kinase stimulated by UV light and Ha-Ras that binds and phosphorylates the c-Jun activation domain (1994), Cell, 76, 1025-1037.
[Rouse 1994] Rouse, J.; Cohen, P.; Trigon, S.; Morange, M.; Alonso-Llamazares, A.; Zamanillo, D.; Hunt, T.; Nebreda, A.R. A novel kinase cascade triggered by stress and heat shock that stimulates MAPKAP kinase-2 and phosphorylation of the small heat shock proteins (1994), Cell, 78, 1027-1037.
[Wilson 1995] Wilson, C.; Anglmayer, R.; Vicente, O.; Heberle-Bors, E. Molecular cloning, functional expression in Escherichia coli, and characterization of multiple mitogen-activated-protein kinases from tobacco (1995), Eur. J. Biochem., 233, 249-257.
[Bain 2003] Bain, J.; McLauchlan, H.; Elliott, M.; Cohen, P. The specificities of protein kinase inhibitors: an update (2003), Biochem. J., 371, 199-204.
[Biondi 2003] Biondi, R.M.; Nebreda, A.R. Signalling specificity of Ser/Thr protein kinases through docking-site-mediated interactions (2003), Biochem. J., 372, 1-13.
[Ratner 2001] Ratner, A.J.; Bryan, R.; Weber, A.; Nguyen, S.; Barnes, D.; Pitt, A.; Gelber, S.; Cheung, A.; Prince, A. Cystic fibrosis pathogens activate Ca2+-dependent mitogen-activated protein kinases signaling pathways in airway epithelial cells (2001), J. Biol. Chem., 276, 19267-19275.
[Werry 2005] Werry, T.D.; Gregory, K.J.; Sexton, P.M.; Christopoulos, A. Characterization of serotonin 5-HT2C receptor signaling to extracellular signal-regulated kinases 1 and 2 (2005), J. Neurochem., 93, 1603-1615.
[Zhu 2000] Zhu, H.; Klemic, J.F.; Chang, S.; Bertone, P.; Casamayor, A.; Klemic, K.G.; Smith, D.; Gerstein, M.; Reed, M.A.; Snyder, M. Analysis of yeast protein kinases using protein chips (2000), Nat. Genet., 26, 283-289.
[Szafranska 2005a] Szafranska, A.E.; Luo, X.; Dalby, K.N. Following in vitro activation of mitogen-activated protein kinases by mass spectrometry and tryptic peptide analysis: purifying fully activated p38 mitogen-activated protein kinase alpha (2005), Anal. Biochem., 336, 1-10.
[Schwartz 2004] Schwartz, M.A.; Madhani, H.D. Principles of MAP kinase signaling specificity in Saccharomyces cerevisiae (2004), Annu. Rev. Genet., 38, 725-748.
[Royo 2004] Royo, M.; Daubner, S.C.; Fitzpatrick, P.F. Specificity of the MAP kinase ERK2 for phosphorylation of tyrosine hydroxylase (2004), Arch. Biochem. Biophys., 423, 247-252.
[Matsuura 2005] Matsuura, I.; Wang, G.; He, D.; Liu, F. Identification and characterization of ERK MAP kinase phosphorylation sites in Smad3 (2005), Biochemistry, 44, 12546-12553.
[Tudan 2004] Tudan, C.; Jackson, J.K.; Higo, T.T.; Hampong, M.; Pelech, S.L.; Burt, H.M. Calcium pyrophosphate dihydrate crystal associated induction of neutrophil activation and repression of TNF-alpha-induced apoptosis is mediated by the p38 MAP kinase (2004), Cell. Signal., 16, 211-221.
[Hsu 2004] Hsu, C.Y.; Bristow, R.; Cha, M.S.; Wang, B.G.; Ho, C.L.; Kurman, R.J.; Wang, T.L.; Shih Ie, M. Characterization of active mitogen-activated protein kinase in ovarian serous carcinomas (2004), Clin. Cancer Res., 10, 6432-6436.
[Sater 2003] Sater, A.K.; El-Hodiri, H.M.; Goswami, M.; Alexander, T.B.; Al-Sheikh, O.; Etkin, L.D.; Akif Uzman, J. Evidence for antagonism of BMP-4 signals by MAP kinase during Xenopus axis determination and neural specification (2003), Differentiation, 71, 434-444.
[Andreasson 2005] Andreasson, E.; Jenkins, T.; Brodersen, P.; Thorgrimsen, S.; Petersen, N.H.; Zhu, S.; Qiu, J.L.; Micheelsen, P.; Rocher, A.; Petersen, M.; Newman, M.A.; Bjorn Nielsen, H.; Hirt, H.; Somssich, I.; Mattsson, O.; Mundy, J. The MAP kinase substrate MKS1 is a regulator of plant defense responses (2005), EMBO J., 24, 2579-2589.
[Szafranska 2005b] Szafranska, A.E.; Dalby, K.N. Kinetic mechanism for p38 MAP kinase alpha. A partial rapid-equilibrium random-order ternary-complex mechanism for the phosphorylation of a protein substrate (2005), FEBS J., 272, 4631-4645.
[Buckley 2004] Buckley, C.T.; Sekiya, F.; Kim, Y.J.; Rhee, S.G.; Caldwell, K.K. Identification of phospholipase C-gamma1 as a mitogen-activated protein kinase substrate (2004), J. Biol. Chem., 279, 41807-41814.
[Sigoillot 2005] Sigoillot, F.D.; Kotsis, D.H.; Serre, V.; Sigoillot, S.M.; Evans, D.R.; Guy, H.I. Nuclear localization and mitogen-activated protein kinase phosphorylation of the multifunctional protein CAD (2005), J. Biol. Chem., 280, 25611-25620.
[Edmunds 2004] Edmunds, J.W.; Mahadevan, L.C. MAP kinases as structural adaptors and enzymatic activators in transcription complexes (2004), J. Cell Sci., 117, 3715-3723.
[Ravingerova 2003] Ravingerova, T.; Barancik, M.; Strniskova, M. Mitogen-activated protein kinases: a new therapeutic target in cardiac pathology (2003), Mol. Cell. Biochem., 247, 127-138.
[Miller 2005] Miller, A.L.; Webb, M.S.; Copik, A.J.; Wang, Y.; Johnson, B.H.; Kumar, R.; Thompson, E.B. p38 Mitogen-activated protein kinase (MAPK) is a key mediator in glucocorticoid-induced apoptosis of lymphoid cells: correlation between p38 MAPK activation and site-specific phosphorylation of the human glucocorticoid receptor at serine 211 (2005), Mol. Endocrinol., 19, 1569-1583.
[Fitzgerald 2003] Fitzgerald, C.E.; Patel, S.B.; Becker, J.W.; Cameron, P.M.; Zaller, D.; Pikounis, V.B.; O'Keefe, S.J.; Scapin, G. Structural basis for p38alpha MAP kinase quinazolinone and pyridol-pyrimidine inhibitor specificity (2003), Nat. Struct. Biol., 10, 764-769.
[Jonak 2004] Jonak, C.; Nakagami, H.; Hirt, H. Heavy metal stress. Activation of distinct mitogen-activated protein kinase pathways by copper and cadmium (2004), Plant Physiol., 136, 3276-3283.
[Uddin 2004] Uddin, S.; Ah-Kang, J.; Ulaszek, J.; Mahmud, D.; Wickrema, A. Differentiation stage-specific activation of p38 mitogen-activated protein kinase isoforms in primary human erythroid cells (2004), Proc. Natl. Acad. Sci. USA, 101, 147-152.
[Bukhtiyarova 2004] Bukhtiyarova, M.; Northrop, K.; Chai, X.; Casper, D.; Karpusas, M.; Springman, E. Improved expression, purification, and crystallization of p38alpha MAP kinase (2004), Protein Expr. Purif., 37, 154-161.
[Fernandes 2007] Fernandes, N.; Bailey, D.E.; Vanvranken, D.L.; Allbritton, N.L. Use of docking peptides to design modular substrates with high efficiency for mitogen-activated protein kinase extracellular signal-regulated kinase (2007), ACS Chem. Biol., 2, 665-673.
[Wilsbacher 2006] Wilsbacher, J.L.; Juang, Y.C.; Khokhlatchev, A.V.; Gallagher, E.; Binns, D.; Goldsmith, E.J.; Cobb, M.H. Characterization of mitogen-activated protein kinase (MAPK) dimers (2006), Biochemistry, 45, 13175-13182.
[Spiliotis 2006] Spiliotis, M.; Konrad, C.; Gelmedin, V.; Tappe, D.; Brueckner, S.; Moesch, H.U.; Brehm, K. Characterisation of EmMPK1, an ERK-like MAP kinase from Echinococcus multilocularis which is activated in response to human epidermal growth factor (2006), Int. J. Parasitol., 36, 1097-1112.
[ter Haar 2007] ter Haar, E.; Prabhakar, P.; Prabakhar, P.; Liu, X.; Lepre, C. Crystal structure of the p38 alpha-MAPKAP kinase 2 heterodimer (2007), J. Biol. Chem., 282, 9733-9739.
[Wolf 2007] Wolf, M.; Nunes, F.; Henkel, A.; Heinick, A.; Paul, R.J. The MAP kinase JNK-1 of Caenorhabditis elegans: Location, activation, and influences over temperature-dependent insulin-like signaling, stress responses, and fitness (2007), J. Cell. Physiol., 214, 721-729.
[Shoresh 2006] Shoresh, M.; Gal-On, A.; Leibman, D.; Chet, I. Characterization of a mitogen-activated protein kinase gene from cucumber required for trichoderma-conferred plant resistance (2006), Plant Physiol., 142, 1169-1179.
[Tao 2007] Tao, X.; Tong, L. Crystal structure of the MAP kinase binding domain and the catalytic domain of human MKP5 (2007), Protein Sci., 16, 880-886.
[Murphy 2006] Murphy, L.O.; Blenis, J. MAPK signal specificity: the right place at the right time (2006), Trends Biochem. Sci., 31, 268-275.
[Kawasaki 2008] Kawasaki, T.; Choudhry, M.A.; Schwacha, M.G.; Fujimi, S.; Lederer, J.A.; Bland, K.I.; Chaudry, I.H. Trauma-hemorrhage inhibits splenic dendritic cell proinflammatory cytokine production via a mitogen-activated protein kinase process (2008), Am. J. Physiol. Cell Physiol., 294, C754-C764.
[Patel 2008] Patel, R.; Lebrun, L.A.; Wang, S.; Howett, L.J.; Thompson, P.A.; Appleman, J.R.; Li, B. ATLAS - a high-throughput affinity-based screening technology for soluble proteins: technology application using p38 MAP kinase (2008), Assay Drug Dev. Technol., 6, 55-68.
[Gelmedin 2008] Gelmedin, V.; Caballero-Gamiz, R.; Brehm, K. Characterization and inhibition of a p38-like mitogen-activated protein kinase (MAPK) from Echinococcus multilocularis: antiparasitic activities of p38 MAPK inhibitors (2008), Biochem. Pharmacol., 76, 1068-1081.
[Cogan 2008] Cogan, D.A.; Aungst, R.; Breinlinger, E.C.; Fadra, T.; Goldberg, D.R.; Hao, M.H.; Kroe, R.; Moss, N.; Pargellis, C.; Qian, K.C.; Swinamer, A.D. Structure-based design and subsequent optimization of 2-tolyl-(1,2,3-triazol-1-yl-4-carboxamide) inhibitors of p38 MAP kinase (2008), Bioorg. Med. Chem. Lett., 18, 3251-3255.
[Heinrichsdorff 2008] Heinrichsdorff, J.; Luedde, T.; Perdiguero, E.; Nebreda, A.R.; Pasparakis, M. p38alpha MAPK inhibits JNK activation and collaborates with IkappaB kinase 2 to prevent endotoxin-induced liver failure (2008), EMBO Rep., 9, 1048-1054.
[Lee 2008b] Lee, S.J.; Park, S.S.; Lee, U.S.; Kim, W.J.; Moon, S.K. Signaling pathway for TNF-alpha-induced MMP-9 expression: Mediation through p38 MAP kinase, and inhibition by anti-cancer molecule magnolol in human urinary bladder cancer 5637 cells (2008), Int. Immunopharmacol., 8, 1821-1826.
[Zhang 2008] Zhang, Y.Y.; Mei, Z.Q.; Wu, J.W.; Wang, Z.X. Enzymatic activity and substrate specificity of mitogen-activated protein kinase p38alpha in different phosphorylation states (2008), J. Biol. Chem., 283, 26591-26601.
[Hao 2008] Hao, N.; Zeng, Y.; Elston, T.C.; Dohlman, H.G. Control of MAP kinase specificity by feedback phosphorylation of a shared adaptor protein Ste50 (2008), J. Biol. Chem., 283, 33798-33802.
[Abidi 2008] Abidi, P.; Zhang, H.; Zaidi, S.M.; Shen, W.J.; Leers-Sucheta, S.; Cortez, Y.; Han, J.; Azhar, S. Oxidative stress-induced inhibition of adrenal steroidogenesis requires participation of p38 mitogen-activated protein kinase signaling pathway (2008), J. Endocrinol., 198, 193-207.
[Binet 2008] Binet, F.; Girard, D. Novel human neutrophil agonistic properties of arsenic trioxide: involvement of p38 mitogen-activated protein kinase and/or c-jun NH2-terminal MAPK but not extracellular signal-regulated kinases-1/2 (2008), J. Leukoc. Biol., 84, 1613-1622.
[Laufer 2008] Laufer, S.A.; Hauser, D.R.; Domeyer, D.M.; Kinkel, K.; Liedtke, A.J. Design, synthesis, and biological evaluation of novel tri- and tetrasubstituted imidazoles as highly potent and specific ATP-mimetic inhibitors of p38 MAP kinase: focus on optimized interactions with the enzymes surface-exposed front region (2008), J. Med. Chem., 51, 4122-4149.
[Bashor 2008] Bashor, C.J.; Helman, N.C.; Yan, S.; Lim, W.A. Using engineered scaffold interactions to reshape MAP kinase pathway signaling dynamics (2008), Science, 319, 1539-1543.
[Hamel 2008] Hamel, M.G.; Ajmo, J.M.; Leonardo, C.C.; Zuo, F.; Sandy, J.D.; Gottschall, P.E. Multimodal signaling by the ADAMTSs (a disintegrin and metalloproteinase with thrombospondin motifs) promotes neurite extension (2008), Exp. Neurol., 210, 428-440.
[Chen 2010] Chen, B.; Ma, Y.; Meng, R.; Xiong, Z.; Zhang, C.; Chen, G.; Zhang, A.; Dong, Y. MG132, a proteasome inhibitor, attenuates pressure-overload-induced cardiac hypertrophy in rats by modulation of mitogen-activated protein kinase signals (2010), Acta Biochim. Biophys. Sin. (Shanghai), 42, 253-258.
[Kawai 2009] Kawai, K.; Saito, A.; Sudo, T.; Osada, H. A p38 mitogen-activated protein kinase inhibitor screening method using growth recovery of Escherichia coli as an index (2009), Anal. Biochem., 388, 128-133.
[Pocivavsek 2009] Pocivavsek, A.; Rebeck, G.W. Inhibition of c-Jun N-terminal kinase increases apoE expression in vitro and in vivo (2009), Biochem. Biophys. Res. Commun., 387, 516-520.
[Beck 2009] Beck, I.M.; Berghe, W.V.; Gerlo, S.; Bougarne, N.; Vermeulen, L.; De Bosscher, K.; Haegeman, G. Glucocorticoids and mitogen- and stress-activated protein kinase 1 inhibitors: possible partners in the combat against inflammation (2009), Biochem. Pharmacol., 77, 1194-1205.
[Yanti 2009] Yanti, H.K.; Lee, M.; Kim, D.; Hwang, J.K. Inhibitory effect of panduratin A on c-Jun N-terminal kinase and activator protein-1 signaling involved in Porphyromonas gingivalis supernatant-stimulated matrix metalloproteinase-9 expression in human oral epidermoid cells (2009), Biol. Pharm. Bull., 32, 1770-1775.
[Humphries 2009] Humphries, P.S.; Lafontaine, J.A.; Agree, C.S.; Alexander, D.; Chen, P.; Do, Q.Q.; Li, L.Y.; Lunney, E.A.; Rajapakse, R.J.; Siegel, K.; Timofeevski, S.L.; Wang, T.; Wilhite, D.M. Synthesis and SAR of 4-substituted-2-aminopyrimidines as novel c-Jun N-terminal kinase (JNK) inhibitors (2009), Bioorg. Med. Chem. Lett., 19, 2099-2102.
[Shin 2009] Shin, Y.; Chen, W.; Habel, J.; Duckett, D.; Ling, Y.Y.; Koenig, M.; He, Y.; Vojkovsky, T.; LoGrasso, P.; Kamenecka, T.M. Synthesis and SAR of piperazine amides as novel c-jun N-terminal kinase (JNK) inhibitors (2009), Bioorg. Med. Chem. Lett., 19, 3344-3347.
[Wurz 2010] Wurz, R.P.; Pettus, L.H.; Henkle, B.; Sherman, L.; Plant, M.; Miner, K.; McBride, H.J.; Wong, L.M.; Saris, C.J.; Lee, M.R.; Chmait, S.; Mohr, C.; Hsieh, F.; Tasker, A.S. Part 2: Structure-activity relationship (SAR) investigations of fused pyrazoles as potent, selective and orally available inhibitors of p38alpha mitogen-activated protein kinase (2010), Bioorg. Med. Chem. Lett., 20, 1680-1684.
[De 2009a] De, S.K.; Chen, L.H.; Stebbins, J.L.; Machleidt, T.; Riel-Mehan, M.; Dahl, R.; Chen, V.; Yuan, H.; Barile, E.; Emdadi, A.; Murphy, R.; Pellecchia, M. Discovery of 2-(5-nitrothiazol-2-ylthio)benzo[d]thiazoles as novel c-Jun N-terminal kinase inhibitors (2009), Bioorg. Med. Chem., 17, 2712-2717.
[De 2010] De, S.K.; Chen, V.; Stebbins, J.L.; Chen, L.H.; Cellitti, J.F.; Machleidt, T.; Barile, E.; Riel-Mehan, M.; Dahl, R.; Yang, L.; Emdadi, A.; Murphy, R.; Pellecchia, M. Synthesis and optimization of thiadiazole derivatives as a novel class of substrate competitive c-Jun N-terminal kinase inhibitors (2010), Bioorg. Med. Chem., 18, 590-596.
[Hyun 2010] Hyun, T.K.; Havlicek, L.; Strnad, M.; Roitsch, T. Trisubstituted purines are useful tools for developing potent plant mitogen-activated protein kinase inhibitors (2010), Biosci. Biotechnol. Biochem., 74, 553-557.
[Soegaard-Madsen 2010] Soegaard-Madsen, L.; Johansen, C.; Iversen, L.; Kragballe, K. Adalimumab therapy rapidly inhibits p38 mitogen-activated protein kinase activity in lesional psoriatic skin preceding clinical improvement (2010), Br. J. Dermatol., 162, 1216-1223.
[Daouti 2009] Daouti, S.; Wang, H.; Li, W.H.; Higgins, B.; Kolinsky, K.; Packman, K.; Specian, A.; Kong, N.; Huby, N.; Wen, Y.; Xiang, Q.; Podlaski, F.J.; He, Y.; Fotouhi, N.; Heimbrook, D.; Niu, H. Characterization of a novel mitogen-activated protein kinase kinase 1/2 inhibitor with a unique mechanism of action for cancer therapy (2009), Cancer Res., 69, 1924-1932.
[Lin 2009] Lin, H.Y.; Shen, S.C.; Lin, C.W.; Wu, M.S.; Chen, Y.C. Cobalt protoporphyrin inhibition of lipopolysaccharide or lipoteichoic acid-induced nitric oxide production via blocking c-Jun N-terminal kinase activation and nitric oxide enzyme activity (2009), Chem. Biol. Interact., 180, 202-210.
[Chung 2009] Chung, E.J.; Brown, A.P.; Asano, H.; Mandler, M.; Burgan, W.E.; Carter, D.; Camphausen, K.; Citrin, D. In vitro and in vivo radiosensitization with AZD6244 (ARRY-142886), an inhibitor of mitogen-activated protein kinase/extracellular signal-regulated kinase 1/2 kinase (2009), Clin. Cancer Res., 15, 3050-3057.
[Beretta 2009] Beretta, F.; Bassani, S.; Binda, E.; Verpelli, C.; Bello, L.; Galli, R.; Passafaro, M. The GluR2 subunit inhibits proliferation by inactivating Src-MAPK signalling and induces apoptosis by means of caspase 3/6-dependent activation in glioma cells (2009), Eur. J. Neurosci., 30, 25-34.
[Zhou 2009] Zhou, C.H.; Wu, X.H.; Wu, Y.Q. Nobiletin, a dietary phytochemical, inhibits vascular smooth muscle cells proliferation via calcium-mediated c-Jun N-terminal kinases pathway (2009), Eur. J. Pharmacol., 615, 55-60.
[Fahrenholz 2009] Fahrenholz, M.; Real, R.; Kueken, A.; Saxena, A.; Orzechowski, H.D. Single low-dose administration of pharmacological inhibitor of mitogen-activated ERK kinase to the adventitia of the injured rat carotid artery suppresses neointima formation and inhibits nuclear ERK signaling (2009), Eur. J. Pharmacol., 617, 90-96.
[Montalban 2010] Montalban, A.G.; Boman, E.; Chang, C.D.; Ceide, S.C.; Dahl, R.; Dalesandro, D.; Delaet, N.G.; Erb, E.; Ernst, J.; Gibbs, A.; Kahl, J.; Kessler, L.; Lundstroem, J.; Miller, S.; Nakanishi, H.; Roberts, E.; Saiah, E.; Sullivan, R.; Wang, Z.; Larson, C.J. KR-003048, a potent, orally active inhibitor of p38 mitogen-activated protein kinase (2010), Eur. J. Pharmacol., 632, 93-102.
[Chang 2010] Chang, Y.; Wang, S.J. Hypericin, the active component of St. Johns wort, inhibits glutamate release in the rat cerebrocortical synaptosomes via a mitogen-activated protein kinase-dependent pathway (2010), Eur. J. Pharmacol., 634, 53-61.
[Yao 2009] Yao, K.; Cho, Y.Y.; Bode, A.M.; Vummenthala, A.; Park, J.G.; Liu, K.; Pang, Y.P.; Dong, Z. A selective small-molecule inhibitor of c-Jun N-terminal kinase 1 (2009), FEBS Lett., 583, 2208-2212.
[Kamenecka 2009] Kamenecka, T.; Habel, J.; Duckett, D.; Chen, W.; Ling, Y.Y.; Frackowiak, B.; Jiang, R.; Shin, Y.; Song, X.; LoGrasso, P. Structure-activity relationships and X-ray structures describing the selectivity of aminopyrazole inhibitors for c-Jun N-terminal kinase 3 (JNK3) over p38 (2009), J. Biol. Chem., 284, 12853-12861.
[Hanajiri 2009] Hanajiri, K.; Mitsui, H.; Maruyama, T.; Hashimoto, N.; Sata, M.; Omata, M. Echographic detection of diethylnitrosamine-induced liver tumors in rats and the effect of the intratumoral injection of an inhibitor of c-Jun N-terminal kinase (2009), J. Gastroenterol. Hepatol., 24, 866-871.
[Karcher 2009] Karcher, S.C.; Laufer, S.A. Aza-analogue dibenzepinone scaffolds as p38 mitogen-activated protein kinase inhibitors: design, synthesis, and biological data of inhibitors with improved physicochemical properties (2009), J. Med. Chem., 52, 1778-1782.
[De 2009b] De, S.K.; Stebbins, J.L.; Chen, L.H.; Riel-Mehan, M.; Machleidt, T.; Dahl, R.; Yuan, H.; Emdadi, A.; Barile, E.; Chen, V.; Murphy, R.; Pellecchia, M. Design, synthesis, and structure-activity relationship of substrate competitive, selective, and in vivo active triazole and thiadiazole inhibitors of the c-Jun N-terminal kinase (2009), J. Med. Chem., 52, 1943-1952.
[Lumeras 2009] Lumeras, W.; Caturla, F.; Vidal, L.; Esteve, C.; Balague, C.; Orellana, A.; Dominguez, M.; Roca, R.; Huerta, J.M.; Godessart, N.; Vidal, B. Design, synthesis, and structure-activity relationships of aminopyridine N-oxides, a novel scaffold for the potent and selective inhibition of p38 mitogen activated protein kinase (2009), J. Med. Chem., 52, 5531-5545.
[Peifer 2009] Peifer, C.; Abadleh, M.; Bischof, J.; Hauser, D.; Schattel, V.; Hirner, H.; Knippschild, U.; Laufer, S. 3,4-Diaryl-isoxazoles and -imidazoles as potent dual inhibitors of p38alpha mitogen activated protein kinase and casein kinase 1delta (2009), J. Med. Chem., 52, 7618-7630.
[Koch 2010] Koch, P.; Jahns, H.; Schattel, V.; Goettert, M.; Laufer, S. Pyridinylquinoxalines and pyridinylpyridopyrazines as lead compounds for novel p38 alpha mitogen-activated protein kinase inhibitors (2010), J. Med. Chem., 53, 1128-1137.
[Ohba 2009] Ohba, S.; Hirose, Y.; Kawase, T.; Sano, H. Inhibition of c-Jun N-terminal kinase enhances temozolomide-induced cytotoxicity in human glioma cells (2009), J. Neurooncol., 95, 307-316.
[Stamboulian 2010] Stamboulian, S.; Choi, J.S.; Ahn, H.S.; Chang, Y.W.; Tyrrell, L.; Black, J.A.; Waxman, S.G.; Dib-Hajj, S.D. ERK1/2 mitogen-activated protein kinase phosphorylates sodium channel Na(v)1.7 and alters its gating properties (2010), J. Neurosci., 30, 1637-1647.
[Hope 2009] Hope, H.R.; Anderson, G.D.; Burnette, B.L.; Compton, R.P.; Devraj, R.V.; Hirsch, J.L.; Keith, R.H.; Li, X.; Mbalaviele, G.; Messing, D.M.; Saabye, M.J.; Schindler, J.F.; Selness, S.R.; Stillwell, L.I.; Webb, E.G.; Zhang, J.; Monahan, J.B. Anti-inflammatory properties of a novel N-phenyl pyridinone inhibitor of p38 mitogen-activated protein kinase: preclinical-to-clinical translation (2009), J. Pharmacol. Exp. Ther., 331, 882-895.
[da Costa 2010] da Costa, S.V.; Roela, R.A.; Junqueira, M.S.; Arantes, C.; Brentani, M.M. The role of p38 mitogen-activated protein kinase in serum-induced leukemia inhibitory factor secretion by bone marrow stromal cells from pediatric myelodysplastic syndromes (2010), Leuk. Res., 34, 507-512.
[Chai 2009] Chai, B.; Li, J.Y.; Zhang, W.; Wang, H.; Mulholland, M.W. Melanocortin-4 receptor activation inhibits c-Jun N-terminal kinase activity and promotes insulin signaling (2009), Peptides, 30, 1098-1104.
[Ding 2009] Ding, H.; Zhang, A.; Wang, J.; Lu, R.; Zhang, H.; Zhang, J.; Jiang, M. Identity of an ABA-activated 46 kDa mitogen-activated protein kinase from Zea mays leaves: partial purification, identification and characterization (2009), Planta, 230, 239-251.
[Quetglas 2010] Quetglas, M.D.; Adona, P.R.; de Bem, T.H.; Pires, P.R.; Leal, C.L. Effect of cyclin-dependent kinase (CDK) inhibition on expression, localization and activity of maturation promoting factor (MPF) and mitogen activated protein kinase (MAPK) in bovine oocytes (2010), Reprod. Domest. Anim., 45, 1074-1081.
[Blaha 2010] Blaha, L.; Babica, P.; Hilscherova, K.; Upham, B.L. Inhibition of gap-junctional intercellular communication and activation of mitogen-activated protein kinases by cyanobacterial extracts--indications of novel tumor-promoting cyanotoxins? (2010), Toxicon, 55, 126-134.
[Faugaret 2009] Faugaret, D.; Dauba, A.; Baron, C.; Velge-Roussel, F.; Lebranchu, Y. Mycophenolic acid inhibits p38 mitogen-activated protein kinase in human monocyte-derived dendritic cells stimulated by lipopolysaccharide (2009), Transplant. Proc., 41, 698-699.
[Xiao 2015] Xiao, Y.; Warner, L.R.; Latham, M.P.; Ahn, N.G.; Pardi, A. Structure-based assignment of Ile, Leu, and Val methyl groups in the active and inactive forms of the mitogen-activated protein kinase extracellular signal-regulated kinase 2 (2015), Biochemistry, 54, 4307-4319.
[Leissing 2016] Leissing, F.; Nomoto, M.; Bocola, M.; Schwaneberg, U.; Tada, Y.; Conrath, U.; Beckers, G.J. Substrate thiophosphorylation by Arabidopsis mitogen-activated protein kinases (2016), BMC Plant Biol., 16, 48.
[Ma 2014] Ma, B.; Wells, A. The mitogen-activated protein (MAP) kinases p38 and extracellular signal-regulated kinase (ERK) are involved in hepatocyte-mediated phenotypic switching in prostate cancer cells (2014), J. Biol. Chem., 289, 11153-11161.
[Beenstock 2014] Beenstock, J.; Ben-Yehuda, S.; Melamed, D.; Admon, A.; Livnah, O.; Ahn, N.; Engelberg, D. The p38beta mitogen-activated protein kinase possesses an intrinsic autophosphorylation activity, generated by a short region composed of the alpha-G helix and MAPK insert (2014), J. Biol. Chem., 289, 23546-23556.
[Bardwell 2015] Bardwell, A.J.; Bardwell, L. Two hydrophobic residues can determine the specificity of mitogen-activated protein kinase docking interactions (2015), J. Biol. Chem., 290, 26661-26674.
[Andrusiak 2016] Andrusiak, M.G.; Jin, Y. Context specificity of stress-activated mitogen-activated protein (MAP) kinase signaling: the story as told by Caenorhabditis elegans (2016), J. Biol. Chem., 291, 7796-7804.
[Choi 2015] Choi, Y.H.; Yang, D.J.; Kulkarni, A.; Moh, S.H.; Kim, K.W. Mycosporine-like amino acids promote wound healing through focal adhesion kinase (FAK) and mitogen-activated protein kinases (MAP kinases) signaling pathway in keratinocytes (2015), Mar. Drugs, 13, 7055-7066.
[Kohoutova 2015] Kohoutova, L.; Kourova, H.; Nagy, S.K.; Volc, J.; Halada, P.; Meszaros, T.; Meskiene, I.; Boegre, L.; Binarova, P. The Arabidopsis mitogen-activated protein kinase 6 is associated with gamma-tubulin on microtubules, phosphorylates EB1c and maintains spindle orientation under nitrosative stress (2015), New Phytol., 207, 1061-1074.
[Kang 2015] Kang, S.; Yang, F.; Li, L.; Chen, H.; Chen, S.; Zhang, J. The Arabidopsis transcription factor brassinosteroid insensitive1-ethyl methanesulfonate-suppressor1 is a direct substrate of mitogen-activated protein kinase6 and regulates immunity (2015), Plant Physiol., 167, 1076-1086.